Possible Homo sapiens genes, matched automatically to the figure's text: BLM, MRE11, FANCD2

Caption: Model showing the cooperation of the BLM and the FA pathways in the response to replication arrest induced by either DNA crosslinks or UVC and HU exposure. In response to HU or UVC (A), stall of the replication machinery triggers activation of both the BLM–MRE11 and the FA branches. Possibly, the BLM–MRE11 branch is required for direct resolution of the replication arrest, whereas the FA pathway might be required for the subsequent recombinational-based replication rescue. FANCD2–BLM interaction might be functional at this step. In response to ICL-dependent replication fork arrest (B), the upstream FA core complex is activated to trigger the FA-MRE11 and the BLM branches of the pathway. Both the branches might be involved in the correct execution of the recombination-based rescue of replication, ensuring cell viability and chromosomal integrity.
Paper: BLM and the FANC proteins collaborate in a common pathway in response to stalled replication forks. Pietro Pichierri, et al. EMBO J. 2004 Aug 4;23(15):3154-3163. PMC514912, F7
Pathway figure: Model showing the cooperation of the BLM and the FA pathways in the response to replication arrest induced by either DNA crosslinks or UVC and HU exposure
